xylulokinase (Xylulose kinase, xylB, UniProt P09099)

Organism: Escherichia coli K-12
EC: 2.7.1.17
Copies in the complex: 2

Reactions catalysed
D-Xylulose + Adenosine triphosphate => Xylulose 5-phosphate + Adenosine diphosphate + Hydrogen Ion

Function
Involved in phosphotransferase activity, alcohol group as acceptor. ATP + D-xylulose = ADP + D-xylulose 5- phosphate.